Ortholog: (5-formylfuran-3-yl)methyl phosphate transaminase
KEGG ortholog K19793
Symbol: mfnC
EC: 2.6.1.108

Reactions catalysed
- (5-Formylfuran-3-yl)methyl phosphate + L-Alanine <=> [5-(Aminomethyl)furan-3-yl]methyl phosphate + Pyruvate (R11038)

Pathways
- Methane metabolism (map00680)
- Metabolic pathways (map01100)
- Biosynthesis of cofactors (map01240)

Modules
- Methanofuran biosynthesis (M00935)

Functional classification
- Enzymes > 2. Transferases > 2.6  Transferring nitrogenous groups > 2.6.1  Transaminases > 2.6.1.108  (5-formylfuran-3-yl)methyl phosphate transaminase

Cross-references
- COG: COG0436

References
- Miller D et al. Biosynthesis of the 5-(Aminomethyl)-3-furanmethanol moiety of methanofuran. Biochemistry 53:4635-47 (2014) doi:10.1021/bi500615p
